Organism: Homo sapiens
Source: HPA subcellular, additional location

Members (2):
MAFB, QTRT2

Category: Cytosol;Golgi apparatus;Nucleoli